MNXR203853: reaction in the MetaNetX namespace

Reaction: 3-methylcatechol (MNXM1064) + AH2 (MNXM1105763) + O2 (MNXM735438) = A (MNXM35) + 3-methylbenzene-1,2,4-triol (MNXM506253) + H2O (WATER)
Not balanced or not checked.
Compounds:
- 3-methylcatechol (MNXM1064; chebi:18404), C7H8O2, charge 0, SMILES CC1=CC=CC(O)=C1O
- AH2 (MNXM1105763; chebi:17499), H4*, charge 0, SMILES [H][*]([H])([H])[H]
- O2 (MNXM735438; chebi:15379), O2, charge 0, SMILES O=O
- A (MNXM35; chebi:13193), H4*, charge 0, SMILES [H][*]([H])([H])[H]
- 3-methylbenzene-1,2,4-triol (MNXM506253; chebi:204745), C7H8O3, charge 0, SMILES CC1=C(O)C=CC(O)=C1O
- H2O (WATER; mnx:WATER), H2O, charge 0, SMILES [H]O[H]

The same reaction in each source database:
- Rhea 84151: 3-methylcatechol + AH2 + O2 = 3-methylbenzene-1,2,4-triol + A + H2O
